gly-pro (cpd22832) in ModelSEED biochemistry

formula C7H12N2O3, charge 0, mass 172.0; SMILES [NH3+]CC(=O)N1CCC[C@H]1C(=O)[O-]; InChIKey KZNQNBZMBZJQJO-YFKPBYRVSA-N

Synonyms: (2S)-1-(ammonioacetyl)pyrrolidine-2-carboxylate; (2S)-1-(azaniumylacetyl)pyrrolidine-2-carboxylate; GP zwitterion; Gly-L-Pro; Gly-L-Pro zwitterion; glycyl-L-proline; glycyl-L-proline zwitterion; glycylproline

MetaCyc CPD-10814; ChEBI 73779

Formed in:
- H2O [inside] + ATP [inside] + gly-pro [outside] => ADP [inside] + Phosphate [inside] + H+ [inside] + gly-pro [inside] (rxn18632, EC 3.6.3.23)
- H+ [outside] + gly-pro [outside] <=> H+ [inside] + gly-pro [inside] (rxn55682)
Consumed in:
- H2O + gly-pro => Glycine + L-Proline (rxn18042, EC 3.4.13.18)